Organism: Arabidopsis thaliana
Source: AraCyc 15.0

Steps:
1. H+ + L-ornithine => CO2 + putrescine (EC 4.1.1.17)
   no enzyme is linked to this step in the database

This is the pathway putrescine biosynthesis III

Identifier: PWY-46
Synonyms: ODC pathway
Pathway class: Putrescine Biosynthesis
Part of: superpathway of polyamine biosynthesis II
Linked pathways: putrescine -> spermidine biosynthesis I
Evidence: experimental
References: PMID 4908781, 7929015, 7492339, 11535806

Summary:
General Backround

The polyamines (the most common of which are putrescine, spermidine, and spermine) are a group of positively charged organic polycations that are involved in many biological processes, including binding to nucleic acids, stabilizing membranes, and stimulating several enzymes [PMID 3157043, 4873311, 1409623, 2185470]. While it is clear that polyamines are essential for normal cell growth, we still do not fully understand their specific molecular functions in vivo [PMID 3157043]. putrescine and spermidine are found in all life forms, and spermine is found mostly in eukaryotes.

putrescine can be formed either directly from L-ornithine by ornithine decarboxylase (ODC) (see putrescine biosynthesis III) or indirectly from L-arginine by arginine decarboxylase (ADC) (see putrescine biosynthesis I and putrescine biosynthesis II). While the ODC pathway was considered the only mammalian pathway for polyamine biosynthesis, recently the presence of the ADC pathway in mammals has been demonstrated [PMID 11804860, 14738999]. In higher plants the presence of both pathways has been known for some time [PMID 11537482]. In bacteria, both pathways are common, and are often found side by side in the same organism [PMID 3157043].

About This Pathway

In the ODC pathway putrescine is generated in a single reaction from L-ornithine by the enzyme ornithine decarboxylase. L-ornithine can be decarboxylated into putrescine for two purposes - either anabolically, for the generation of putrescine as a polyamine on its own, or as a precursor of spermidine, or catabolically, as a carbon and nitrogen source. Catabolic L-ornithine degradation is illustrated in the pathway superpathway of ornithine degradation. 

Enteric bacteria possess two forms of ornithine decarboxylase, a biosynthetic (or constitutive) form (for example, ornithine decarboxylase, biosynthetic), apparently present in all strains of Escherichia coli, and a biodegradative (or inducible) form (for example, ornithine decarboxylase, degradative), which is present in only some strains of Escherichia coli [PMID 3157043, 1939141]. Other organisms, such as Pseudomonas aeruginosa appear to have only a single ornithine decarboxylase, which is regulated in a complex manner to ensure proper expression for both polyamine biosynthesis and catabolism.

Biosynthetic ornithine decarboxylase is inhibited by both putrescine and spermidine, and is activated by GTP and other nucleotides [PMID 4370496]. A synthetic compound, difluoromethylornithine, is a very potent mechanism-based (suicide) irreversible inhibitor of most ornithine decarboxylases, which has attracted much attention [PMID 6421528]. Interestingly, the Escherichia coli K-12 enzyme is completely immune to this inhibitor [PMID 6800359].

The formation of putrescine by the catalytic action of ornithine decarboxylase in Saccharomyces cerevisiae has been determined utilizing null mutants of the encoding gene (Δspe1) which are unable to grow but can be rescued by addition of polyamines to the growth medium [PMID 7929015, 7492339]. The regulation of the ornithine decarboxylase activity in yeast has been proposed to occur via an antizyme-like mechanism which controls the degradation of the enzyme [PMID 11535806].
